Organism: Homo sapiens
Source: UniProt keyword, keyword

Members (6):
- DPEP1, DPEP2, FOLH1, FOLH1B, NAALAD2, PEPD

Category: Dipeptidase